iECIAI1_1343: Anaplerotic Reactions
Organism: Escherichia coli IAI1
8 reactions and 10 genes.
The model file names no subsystems; reactions are grouped by the subsystem or pathway that their identifiers have in BiGG, VMH, KEGG or MetaCyc, so a group may be only a fragment of its pathway.

- H2O + Diphosphate -> H+ + 2 Phosphate in the cytosol. Inorganic diphosphatase (EC 3.6.1.1), encoded by surE or ppa or ppx.
- Isocitrate -> Glyoxylate + Succinate in the cytosol. Isocitrate lyase (EC 4.1.3.1), encoded by aceA.
- Acetyl-CoA + Glyoxylate + H2O -> CoA + H+ + L-Malate in the cytosol. Malate synthase (EC 2.3.3.9), encoded by aceB or glcB.
- L-Malate + NAD+ -> CO2 + NADH + Pyruvate in the cytosol. Malic enzyme (NAD) (EC 1.1.1.38, 1.1.1.39), encoded by sfcA.
- L-Malate + NADP+ -> CO2 + NADPH + Pyruvate in the cytosol. Malic enzyme (NADP) (EC 1.1.1.40), encoded by maeB.
- H2O + Inorganic triphosphate -> H+ + Phosphate + Diphosphate in the cytosol. Inorganic triphosphatase (EC 3.6.1.25), encoded by ppx or surE.
- ATP C10H12N5O13P3 + Oxaloacetate -> ADP C10H12N5O10P2 + CO2 + Phosphoenolpyruvate in the cytosol. Phosphoenolpyruvate carboxykinase (EC 4.1.1.49), encoded by pck.
- CO2 + H2O + Phosphoenolpyruvate -> H+ + Oxaloacetate + Phosphate in the cytosol. Phosphoenolpyruvate carboxylase (EC 4.1.1.31), encoded by ppc.